Regulator: REL (REL proto-oncogene, NF-kB subunit)
Species: Homo sapiens
Database: CollecTRI2
Regulator class: DNA-binding transcription factor
Content: signed links from curated resources and from text mining of abstracts (ExTRI2); counts in brackets are statements of an increase or a decrease

Activated targets (126):
- IL4 (interleukin 4): ExTRI2, CytReg (7 up, 0 down); PMID 21890374, 15048722, 11922943, 12826080
- IL1A (interleukin 1 alpha): CytReg; PMID 23195252
- TNFRSF10D (TNF receptor superfamily member 10d): GEREDB; PMID 11350953
- MYC (MYC proto-oncogene, bHLH transcription factor): ExTRI2, NTNU Curated (7 up, 1 down); PMID 15345217, 7869034, 32659596, 12504005, 21984918, 16510574
- IL2RA (interleukin 2 receptor subunit alpha): ExTRI2, TRRUST, TFactS, NTNU Curated, DoRothEA_A (13 up, 1 down); PMID 1508203, 7636248, 22749847, 10221648, 8430069, 7532676, 28652399, 8621542 and 1 more
- BACH2 (BACH transcriptional regulator 2): ExTRI2 (4 up, 0 down); PMID 26522720
- IER3 (immediate early response 3): ExTRI2, HTRI, TRRUST, NTNU Curated, DoRothEA_A (3 up, 0 down); PMID 12360408
- CCNB1 (cyclin B1): ExTRI2; PMID 20058312
- PDLIM7 (PDZ and LIM domain 7): ExTRI2; PMID 9747720
- CCND3 (cyclin D3): ExTRI2; PMID 12147627
- UBD (ubiquitin like modifier D): ExTRI2; PMID 27663963
- UBE2C (ubiquitin conjugating enzyme E2 C): ExTRI2; PMID 37686574
- TGFB1 (transforming growth factor beta 1): ExTRI2, CytReg (2 up, 0 down); PMID 23195252, 24908319, 26676758
- JAG1 (jagged canonical Notch ligand 1): ExTRI2, TFactS, GEREDB (4 up, 0 down); PMID 10329626
- GADD45B (growth arrest and DNA damage inducible beta): ExTRI2 (2 up, 0 down); PMID 26441517
- IGHD (immunoglobulin heavy constant delta): ExTRI2 (2 up, 0 down); PMID 9045919
- CSRP1 (cysteine and glycine rich protein 1): TRRUST, TFactS, SIGNOR, DoRothEA_A (4 up, 0 down); PMID 14522018
- TNFSF10 (TNF superfamily member 10): ExTRI2, TFactS, CytReg (2 up, 2 down); PMID 11544302, 27132513, 17673570
- TNFRSF18 (TNF receptor superfamily member 18): ExTRI2; PMID 18832697
- TNF (tumor necrosis factor): ExTRI2, TFactS, CytReg (8 up, 2 down); PMID 23195252, 7624137, 10201927, 17012234, 20740013, 28533548, 10947072, 9442379 and 2 more
- BCL2A1 (BCL2 related protein A1): ExTRI2, TRRUST (3 up, 0 down); PMID 11880364, 12665576, 19258594
- BDNF (brain derived neurotrophic factor): ExTRI2; PMID 26441517, 29374533
- TNFRSF10B (TNF receptor superfamily member 10b): ExTRI2; PMID 11283615
- RETN (resistin): ExTRI2; PMID 20360975
- TNFRSF10A (TNF receptor superfamily member 10a): ExTRI2, GEREDB (2 up, 0 down); PMID 12615723, 11350953, 11283615
- TLR4 (toll like receptor 4): ExTRI2; PMID 17548587
- IL21 (interleukin 21): ExTRI2, CytReg (5 up, 0 down); PMID 20639489, 34622991
- E2F3 (E2F transcription factor 3): GEREDB; PMID 14627988, 15922711
- IRF4 (interferon regulatory factor 4): ExTRI2, TFactS (4 up, 0 down); PMID 17138822, 12218129, 37407556, 10770796
- PARP1 (poly(ADP-ribose) polymerase 1): ExTRI2; PMID 15566959
- INSC (INSC spindle orientation adaptor protein): ExTRI2; PMID 26694615
- TNFRSF14 (TNF receptor superfamily member 14): ExTRI2; PMID 12615723
- BCLAF1 (BCL2 associated transcription factor 1): ExTRI2; PMID 26794446
- RC3H1 (ring finger and CCCH-type domains 1): ExTRI2; PMID 25062971
- NFATC1 (nuclear factor of activated T cells 1): ExTRI2; PMID 25179582
- NFATC2 (nuclear factor of activated T cells 2): ExTRI2; PMID 25299780
- RELB (RELB proto-oncogene, NF-kB subunit): ExTRI2, NTNU Curated (3 up, 0 down); PMID 17446175, 28385374, 25633199
- CD40LG (CD40 ligand): ExTRI2, HTRI, TRRUST, TFactS, DoRothEA_A (3 up, 0 down); PMID 11160303, 17567982, 27481129, 19258594, 16099873
- PTHLH (parathyroid hormone like hormone): ExTRI2, NTNU Curated; PMID 17554373
- NFKB1 (nuclear factor kappa B subunit 1): ExTRI2, GEREDB (3 up, 0 down); PMID 9129142, 8454856, 9349500, 9418849
- NR4A1 (nuclear receptor subfamily 4 group A member 1): ExTRI2; PMID 15964844
- ICOS (inducible T cell costimulator): ExTRI2; PMID 33707688
- CXCR4 (C-X-C motif chemokine receptor 4): ExTRI2; PMID 36739765
- CCL4 (C-C motif chemokine ligand 4): GEREDB; PMID 9349500
- MKI67 (marker of proliferation Ki-67): ExTRI2; PMID 33992713
- BCL2L11 (BCL2 like 11): ExTRI2; PMID 19607980
- ALCAM (activated leukocyte cell adhesion molecule): GEREDB; PMID 7862170
- CHGA (chromogranin A): ExTRI2; PMID 28667172
- BIRC3 (baculoviral IAP repeat containing 3): ExTRI2, TRRUST, DoRothEA_A (5 up, 1 down); PMID 11880364, 25633199, 28615451, 12615723
- CEBPD (CCAAT enhancer binding protein delta): ExTRI2, GEREDB (7 up, 0 down); PMID 17965828, 17273900
- CXCL8 (C-X-C motif chemokine ligand 8): ExTRI2, CytReg (12 up, 0 down); PMID 8413215, 9388261, 16418726, 10928981, 7876168, 18034886, 11716760, 10817569 and 5 more
- F3 (coagulation factor III, tissue factor): ExTRI2, TRRUST, TFactS, NTNU Curated, DoRothEA_A (11 up, 0 down); PMID 11057875, 9081693, 7615158, 8196620, 7929355, 7876129, 37168007, 9974427 and 4 more
- IFNL1 (interferon lambda 1): ExTRI2, CytReg (2 up, 0 down); PMID 19570999, 22058416
- SLC25A27 (solute carrier family 25 member 27): ExTRI2 (3 up, 0 down); PMID 22580300
- EZH2 (enhancer of zeste 2 polycomb repressive complex 2 subunit): ExTRI2 (3 up, 0 down); PMID 25266721
- IL12B (interleukin 12B): ExTRI2, TRRUST, TFactS, CytReg, DoRothEA_A (25 up, 20 down); PMID 10657616, 14976188, 15270850, 9808189, 20876114, 15482860, 16166378, 12077291 and 33 more
- LEP (leptin): ExTRI2; PMID 19023096
- TNFSF4 (TNF superfamily member 4): ExTRI2; PMID 34867937
- PELP1 (proline, glutamate and leucine rich protein 1): ExTRI2; PMID 34774800
- SELE (selectin E): ExTRI2, HTRI, TRRUST, DoRothEA_A (2 up, 0 down); PMID 12408953, 10706725
- SELP (selectin P): NTNU Curated; PMID 7559449
- CDC25C (cell division cycle 25C): ExTRI2; PMID 20058312
- CTSL (cathepsin L): ExTRI2; PMID 18272519
- IL12A (interleukin 12A): ExTRI2, CytReg, GEREDB (22 up, 0 down); PMID 20876114, 19122653, 12820969, 15871905, 11602633, 19185846, 17982049, 25565375 and 6 more
- TNFSF13B (TNF superfamily member 13b): ExTRI2, CytReg, GEREDB (7 up, 1 down); PMID 16497967, 17567982, 19258594
- APOBEC3B (apolipoprotein B mRNA editing enzyme catalytic subunit 3B): ExTRI2; PMID 27577680
- CCND1 (cyclin D1): ExTRI2; PMID 12897145
- IL23A (interleukin 23 subunit alpha): ExTRI2, CytReg, GEREDB, NTNU Curated (37 up, 3 down); PMID 20876114, 19122653, 17982049, 19592489, 17182554, 19624579, 18523276, 23916470 and 10 more
- DLGAP5 (DLG associated protein 5): ExTRI2, NTNU Curated (3 up, 0 down); PMID 21549688
- MYB (MYB proto-oncogene, transcription factor): ExTRI2; PMID 7706314
- RELA (RELA proto-oncogene, NF-kB subunit): ExTRI2; PMID 29022897
- IL1B (interleukin 1 beta): ExTRI2, TRRUST, TFactS, CytReg, NTNU Curated, DoRothEA_A (13 up, 0 down); PMID 8413223, 19122653, 23195252, 14670622, 31147458, 27001378, 20975042, 28202908 and 3 more
- PCNA (proliferating cell nuclear antigen): ExTRI2; PMID 14627988
- JUN (Jun proto-oncogene, AP-1 transcription factor subunit): ExTRI2, NTNU Curated (7 up, 0 down); PMID 8668346, 9209405, 20562914, 9566919
- CXCR3 (C-X-C motif chemokine receptor 3): ExTRI2; PMID 24037677
- IL9 (interleukin 9): ExTRI2, CytReg (5 up, 1 down); PMID 11254693, 11058167, 9497375, 10675275, 34541473, 21498517, 34867937
- NFKB2 (nuclear factor kappa B subunit 2): ExTRI2 (2 up, 0 down); PMID 19494297
- BCL2L1 (BCL2 like 1): ExTRI2, TFactS, NTNU Curated (7 up, 1 down); PMID 11756417, 19023096, 10733571, 11673501, 19258594, 22915735, 15922711, 19607980 and 10 more
- TRAF1 (TNF receptor associated factor 1): ExTRI2; PMID 17197926
- DRD2 (dopamine receptor D2): ExTRI2, GEREDB, NTNU Curated (3 up, 0 down); PMID 17317773
- NFKBIA (NFKB inhibitor alpha): ExTRI2, DoRothEA_A (4 up, 0 down); PMID 8460169, 8700518, 7636983, 9343416, 10454561
- CDH2 (cadherin 2): ExTRI2; PMID 34888734
- GZMB (granzyme B): ExTRI2 (3 up, 0 down); PMID 33995369, 12177605
- SOD2 (superoxide dismutase 2): ExTRI2, TRRUST, GEREDB (11 up, 0 down); PMID 11880364, 11289144, 22915735, 12080470, 14744759, 11595379, 23114885
- MIR15B (microRNA 15b): ExTRI2 (2 up, 0 down); PMID 26931521
- FOXM1 (forkhead box M1): ExTRI2 (2 up, 0 down); PMID 20058312
- BCAP31 (B cell receptor associated protein 31): ExTRI2 (2 up, 0 down); PMID 17227910
- CD28 (CD28 molecule): ExTRI2 (2 up, 0 down); PMID 10567414, 17617603, 8934574
- AANAT (aralkylamine N-acetyltransferase): ExTRI2 (3 up, 0 down); PMID 26887983, 23284853
- IL27 (interleukin 27): CytReg (3 up, 0 down); PMID 17227910, 20435892
- CD200 (CD200 molecule): ExTRI2; PMID 20833375
- TNFRSF10C (TNF receptor superfamily member 10c): ExTRI2; PMID 11350953
- HLA-A (major histocompatibility complex, class I, A): GEREDB; PMID 7983736
- PMAIP1 (phorbol-12-myristate-13-acetate-induced protein 1): ExTRI2; PMID 21933882, 19607980
- IL10 (interleukin 10): ExTRI2, TRRUST (3 up, 0 down); PMID 9310124, 24908319, 26283478, 25217162, 23341611
- CRP (C-reactive protein): ExTRI2, HTRI, TRRUST, DoRothEA_A (4 up, 0 down); PMID 18684932, 14522018, 17335903
- COL1A1 (collagen type I alpha 1 chain): ExTRI2; PMID 20570839
- CD40 (CD40 molecule): ExTRI2; PMID 21915344, 17513725, 18466468, 11922943
- CCL20 (C-C motif chemokine ligand 20): ExTRI2, NTNU Curated (3 up, 0 down); PMID 19324905, 27663963
- TNFRSF13C (TNF receptor superfamily member 13C): ExTRI2 (4 up, 0 down); PMID 21915344, 19494297, 20554963, 21099364
- FOS (Fos proto-oncogene, AP-1 transcription factor subunit): ExTRI2, GEREDB (3 up, 0 down); PMID 9566919, 20562914
- CCL5 (C-C motif chemokine ligand 5): ExTRI2, TRRUST, TFactS, CytReg, DoRothEA_A (10 up, 0 down); PMID 11259372, 9120310, 12820969, 16707500, 17705131, 20058312, 15117956
- FOXP3 (forkhead box P3): ExTRI2, IntAct, GEREDB, NTNU Curated (18 up, 4 down); PMID 20064450, 20162555, 21371435, 33442719, 28652399, 22749847, 22481964, 34877502 and 7 more
- CHIAP1 (chitinase, acidic pseudogene 1): ExTRI2 (3 up, 0 down); PMID 12414938
- TNFAIP3 (TNF alpha induced protein 3): ExTRI2, TRRUST, DoRothEA_A (3 up, 0 down); PMID 11880364
- IL17A (interleukin 17A): ExTRI2; PMID 34622991
- HIF1A (hypoxia inducible factor 1 subunit alpha): ExTRI2; PMID 25823824
- RYR1 (ryanodine receptor 1): ExTRI2; PMID 18272519
- NOS2 (nitric oxide synthase 2): ExTRI2, NTNU Curated (8 up, 1 down); PMID 23646894, 24360823, 7537042, 10079054, 16963620, 10359456, 7474651, 7525816 and 5 more
- STAT3 (signal transducer and activator of transcription 3): ExTRI2; PMID 28987523
- RORC (RAR related orphan receptor C): ExTRI2; PMID 22006976, 21940679
- ICAM1 (intercellular adhesion molecule 1): ExTRI2, HTRI, TRRUST, TFactS, NTNU Curated, DoRothEA_A (6 up, 0 down); PMID 10926553, 7957928, 10706725, 10837365, 9056676, 9442377, 16778171, 8063696 and 2 more
- TNFRSF13B (TNF receptor superfamily member 13B): ExTRI2; PMID 17548587
- EGFR (epidermal growth factor receptor): ExTRI2, TFactS (3 up, 0 down); PMID 18577466, 12469217
- CCL2 (C-C motif chemokine ligand 2): ExTRI2, HTRI, TRRUST, TFactS, CytReg, DoRothEA_A (12 up, 0 down); PMID 9388261, 10469356, 12218154, 10614622, 11716760, 20038977, 10586083
- CD86 (CD86 molecule): ExTRI2; PMID 34623332
- IFNG (interferon gamma): ExTRI2, HTRI, TFactS, CytReg, DoRothEA_A (11 up, 1 down); PMID 1542667, 23195252, 9374532, 17012234, 16481345, 23982206, 21572994, 27217485 and 5 more
- ICOSLG (inducible T cell costimulator ligand): ExTRI2; PMID 34867937
- SNAI1 (snail family transcriptional repressor 1): ExTRI2; PMID 24811539
- CSF2 (colony stimulating factor 2): ExTRI2, TFactS, CytReg, DoRothEA_A (16 up, 2 down); PMID 11418664, 8934574, 24899500, 9414129, 22860011, 8676897, 23982206, 27217485 and 6 more
- CDKN1A (cyclin dependent kinase inhibitor 1A): ExTRI2, TRRUST (3 up, 0 down); PMID 15566959, 16054560
- IKZF2 (IKAROS family zinc finger 2): ExTRI2; PMID 28881761
- CUL4B (cullin 4B): ExTRI2; PMID 29377600
- IL2 (interleukin 2): ExTRI2, TRRUST, TFactS, CytReg, NTNU Curated, DoRothEA_A (47 up, 2 down); PMID 8920856, 9233628, 8814256, 7623820, 7744006, 8934574, 21890374, 27898347 and 31 more
- CXCL2 (C-X-C motif chemokine ligand 2): CytReg (2 up, 0 down); PMID 15722553, 16166378
- BIRC2 (baculoviral IAP repeat containing 2): GEREDB; PMID 10049645, 9372964, 12414938

Repressed targets (35):
- ALOX12 (arachidonate 12-lipoxygenase, 12S type): TFactS, GEREDB; PMID 7729529
- AR (androgen receptor): ExTRI2; PMID 17011549
- ARG1 (arginase 1): ExTRI2; PMID 28769786
- BAX (BCL2 associated X, apoptosis regulator): ExTRI2; PMID 31801113
- BCL2 (BCL2 apoptosis regulator): ExTRI2, NTNU Curated; PMID 10794524, 28090796
- BIRC5 (baculoviral IAP repeat containing 5): ExTRI2; PMID 12615723
- CASP4 (caspase 4): ExTRI2; PMID 21984918
- CCN2 (cellular communication network factor 2): ExTRI2; PMID 29716623, 33168981
- CCNE1 (cyclin E1): GEREDB; PMID 15922711
- CFLAR (CASP8 and FADD like apoptosis regulator): ExTRI2; PMID 11673501
- CSF1 (colony stimulating factor 1): CytReg; PMID 18566389
- CSF3 (colony stimulating factor 3): ExTRI2; PMID 8063696, 20519647
- CXCL3 (C-X-C motif chemokine ligand 3): ExTRI2; PMID 20519647
- CXCR2 (C-X-C motif chemokine receptor 2): ExTRI2; PMID 20519647
- DCTN6 (dynactin subunit 6): ExTRI2; PMID 30250646
- EPHB2 (EPH receptor B2): ExTRI2, HTRI, TRRUST, GEREDB, DoRothEA_A (0 up, 7 down); PMID 19621336
- ESR1 (estrogen receptor 1): ExTRI2 (0 up, 2 down); PMID 18037997
- ETS1 (ETS proto-oncogene 1, transcription factor): ExTRI2; PMID 36445360
- FOSL2 (FOS like 2, AP-1 transcription factor subunit): ExTRI2; PMID 9566919
- IFNB1 (interferon beta 1): ExTRI2, CytReg (4 up, 5 down); PMID 8035474, 20855868, 15699120, 24656046, 22427889, 22065573, 8547225, 17513724 and 1 more
- IL15 (interleukin 15): GEREDB; PMID 12426000
- IL6 (interleukin 6): ExTRI2, TRRUST, TFactS, CytReg, GEREDB, DoRothEA_A (4 up, 8 down); PMID 1372388, 19122653, 11564778, 17982049, 16688168, 12426000, 9171095, 25908863 and 3 more
- ILK (integrin linked kinase): ExTRI2; PMID 19334037
- KLK3 (kallikrein related peptidase 3): ExTRI2, TRRUST; PMID 17011549
- MIR134 (microRNA 134): ExTRI2 (0 up, 2 down); PMID 28206956
- MRC1 (mannose receptor C-type 1): ExTRI2; PMID 28769786
- PRDM1 (PR/SET domain 1): ExTRI2; PMID 30850343
- PTGS2 (prostaglandin-endoperoxide synthase 2): ExTRI2, TFactS (1 up, 1 down); PMID 17579085, 30034228, 25299780
- SNCA (synuclein alpha): ExTRI2 (0 up, 3 down); PMID 31139367, 28769786, 26042083
- STAT1 (signal transducer and activator of transcription 1): ExTRI2 (1 up, 1 down); PMID 28987523, 14568969
- TAB1 (TGF-beta activated kinase 1 (MAP3K7) binding protein 1): ExTRI2 (1 up, 1 down); PMID 28206956
- THBD (thrombomodulin): ExTRI2; PMID 25039491
- TP73 (tumor protein p73): ExTRI2; PMID 21933882
- WNT5A (Wnt family member 5A): ExTRI2; PMID 35622188
- YY1 (YY1 transcription factor): ExTRI2; PMID 22065573

Targets with no sign in the literature, given a positive sign by the database's default rules (49):
- SPIB (Spi-B transcription factor): ExTRI2; PMID 27663963
- MMP14 (matrix metallopeptidase 14): ExTRI2; PMID 27270613
- GRM2 (glutamate metabotropic receptor 2): ExTRI2; PMID 16764720
- GBP1 (guanylate binding protein 1): NTNU Curated; PMID 18715197
- LINC00665 (long independently transcribed non-coding RNA 665): ExTRI2; PMID 35993712
- ISG15 (ISG15 ubiquitin like modifier): ExTRI2, NTNU Curated; PMID 18715197
- TERT (telomerase reverse transcriptase): GEREDB; PMID 16352553
- STAT4 (signal transducer and activator of transcription 4): GEREDB; PMID 17046972
- BBC3 (BCL2 binding component 3): ExTRI2; PMID 21933882
- NGB (neuroglobin): ExTRI2; PMID 22239089
- POLB (DNA polymerase beta): ExTRI2; PMID 19491276
- MIR3662 (microRNA 3662): ExTRI2; PMID 29684346
- SAA2 (serum amyloid A2): ExTRI2; PMID 9570146
- RACK1 (receptor for activated C kinase 1): ExTRI2; PMID 23905995
- FCER2 (Fc epsilon receptor II): ExTRI2, GEREDB; PMID 16896156
- AQP2 (aquaporin 2): NTNU Curated; PMID 18703515
- GRM3 (glutamate metabotropic receptor 3): ExTRI2; PMID 16764720
- IRF1 (interferon regulatory factor 1): ExTRI2; PMID 18466468
- CR2 (complement C3d receptor 2): HTRI; PMID 12444129
- IL13 (interleukin 13): ExTRI2; PMID 34867937
- CXCL10 (C-X-C motif chemokine ligand 10): ExTRI2, NTNU Curated; PMID 18715197
- TNFSF11 (TNF superfamily member 11): ExTRI2; PMID 27663963
- CD74 (CD74 molecule): HTRI; PMID 8164652
- PLAU (plasminogen activator, urokinase): ExTRI2, GEREDB; PMID 9914486, 7479032
- IRAK1 (interleukin 1 receptor associated kinase 1): ExTRI2; PMID 22940243
- AKT3 (AKT serine/threonine kinase 3): ExTRI2; PMID 36457028
- GLI3 (GLI family zinc finger 3): ExTRI2; PMID 27865915
- CSN1S1 (casein alpha s1): ExTRI2; PMID 24142689
- MSX1 (msh homeobox 1): TFactS
- CTH (cystathionine gamma-lyase): ExTRI2; PMID 27865915
- CXCL1 (C-X-C motif chemokine ligand 1): TFactS
- GBP2 (guanylate binding protein 2): ExTRI2; PMID 18715197
- IL5 (interleukin 5): ExTRI2; PMID 34867937
- FAS (Fas cell surface death receptor): ExTRI2; PMID 18466468, 18685642
- PFKFB3 (6-phosphofructo-2-kinase/fructose-2,6-biphosphatase 3): ExTRI2; PMID 33168981
- SRC (SRC proto-oncogene, non-receptor tyrosine kinase): ExTRI2; PMID 22940243
- VCAM1 (vascular cell adhesion molecule 1): ExTRI2; PMID 10706725
- IL3 (interleukin 3): GEREDB; PMID 8622948
- SYK (spleen associated tyrosine kinase): ExTRI2; PMID 22940243
- IFIT3 (interferon induced protein with tetratricopeptide repeats 3): ExTRI2, NTNU Curated; PMID 18715197
- HBB (hemoglobin subunit beta): ExTRI2; PMID 10917891
- SH3BGRL (SH3 domain binding glutamate rich protein like): NTNU Curated; PMID 16186799
- CLSPN (claspin): ExTRI2, GEREDB; PMID 20657549
- STAT5A (signal transducer and activator of transcription 5A): ExTRI2; PMID 10050877
- EIF4E (eukaryotic translation initiation factor 4E): ExTRI2; PMID 23467026
- IL18 (interleukin 18): ExTRI2; PMID 17513725
- CHEK1 (checkpoint kinase 1): ExTRI2; PMID 36240066
- CD83 (CD83 molecule): ExTRI2; PMID 23339870
- SP1 (Sp1 transcription factor): GEREDB; PMID 7933095
